A biosynthetic gene cluster
Organism: Bacteroides thetaiotaomicron VPI-5482 (NCBI taxon 226186)
Biosynthetic class: saccharide
Locus: AE015928.1, positions 4337976-4357778
Annotation: completeness unknown, quality questionable.

Genes, in cluster order
BT_3363 (AAO78469.1; 324 aa, + strand): lipopolysaccharide core biosynthesis protein LpsA
BT_3364 (AAO78470.1; 247 aa, + strand): Tyrosine protein kinase, active site
BT_3365 (AAO78471.1; 679 aa, + strand): glycoside transferase family 2. predicted role: biosynthetic, additional; domains Glycos_transf_2
BT_3366 (AAO78472.1; 336 aa, + strand): glycoside transferase family 2. predicted role: biosynthetic, additional; domains Glycos_transf_2
BT_3367 (AAO78473.1; 387 aa, + strand): glycoside transferase family 4. predicted role: biosynthetic, additional; domains Glycos_transf_1
BT_3368 (AAO78474.1; 387 aa, + strand): glycoside transferase family 4. predicted role: biosynthetic, additional; domains Glycos_transf_1
BT_3369 (AAO78475.1; 413 aa, - strand): glycoside transferase family 4. predicted role: biosynthetic, additional; domains Glycos_transf_1
BT_3370 (AAO78476.1; 329 aa, + strand): glycoside transferase family 2. predicted role: biosynthetic, additional; domains Glycos_transf_2
BT_3371 (AAO78477.1; 329 aa, + strand): glycoside transferase family 2. predicted role: biosynthetic, additional; domains Glycos_transf_2
BT_3372 (AAO78478.1; 326 aa, - strand): glycoside transferase family 2. predicted role: biosynthetic, additional; domains Glycos_transf_2
BT_3373 (AAO78479.1; 147 aa, - strand): spermidine n1-acetyltransferase
BT_3374 (AAO78480.1; 394 aa, - strand): putative carbamoyl-phosphate-synthetase. predicted role: biosynthetic, additional; domains ATP-grasp_3, ATP-grasp, Dala_Dala_lig_C
BT_3375 (AAO78481.1; 386 aa, - strand): aspartate aminotransferase. predicted role: biosynthetic, additional; domain order Aminotran_1_2
BT_3376 (AAO78482.1; 369 aa, - strand): nucleotide sugar transaminase. predicted role: biosynthetic, additional; domain order Aminotran_1_2
BT_3377 (AAO78483.1; 322 aa, + strand): glycoside transferase family 14
BT_3378 (AAO78484.1; 126 aa, + strand): GtrA-like protein
BT_3379 (AAO78485.1; 311 aa, + strand): glycoside transferase family 2. predicted role: biosynthetic, additional; domains Glycos_transf_2
BT_3380 (AAO78486.1; 443 aa, + strand): putative membrane protein

References: PMID 29535205

This cluster makes lipooligosaccharide (MIBiG BGC0001654).

Compounds
lipooligosaccharide: bioactivity: cell envelope